Pyrimidine metabolism in an organism that the file does not name
Subsystem of OptFlux repository model iCyc792, a genome-scale metabolic model of an organism that the file does not name. It holds 41 reactions and 33 genes.
The model file names no subsystems; reactions are grouped by the subsystem or pathway that their identifiers have in BiGG, VMH, KEGG or MetaCyc, so a group may be only a fragment of its pathway.

1. ATP:nucleoside-diphosphate phosphatransferase, EC 2.7.4.6
   ATP + UDP <=> ADP + UTP  (cytosol)
   Genes: PCC7424_2870

2. UTP:ammonia ligase(ADP-forming), EC 6.3.4.2
   NH3 + ATP + UTP => 2 H+ + ADP + Phosphate + CTP  (cytosol)
   Genes: PCC7424_2034

3. CTP phosphohydrolase, EC 3.6.1.15
   H2O + CTP => H+ + Phosphate + CDP  (cytosol)
   Genes: PCC7424_0358

4. ATP:CMP phosphotransferase, EC 2.7.4.14
   ATP + CMP <=> ADP + CDP  (cytosol)
   Genes: PCC7424_5340

5. ATP:nucleoside-diphosphate phosphatransferase, EC 2.7.4.6
   ATP + CDP <=> ADP + CTP  (cytosol)
   Genes: PCC7424_2870

6. CTP pyrophosphohydrolase, EC 3.6.1.-, 3.6.1.65, 3.6.1.8
   H2O + CTP => H+ + PPi + CMP  (cytosol)
   Genes: PCC7424_0531

7. 2'-Deoxycytidine diphosphate:oxidized-thioredoxin 2'-oxidoreductase, EC 1.17.4.1
   trdrd + CDP => H2O + trdox + dCDP  (cytosol)
   Genes: PCC7424_5337 and PCC7424_5334

8. ATP:CMP phosphotransferase, EC 2.7.4.14
   ATP + dCMP <=> ADP + dCDP  (cytosol)
   Genes: PCC7424_5340

9. ATP:nucleoside-diphosphate phosphatransferase, EC 2.7.4.6
   ATP + dCDP <=> ADP + dCTP  (cytosol)
   Genes: PCC7424_2870

10. dCTP nucleotidohydrolase, EC 3.6.1.12
   H2O + dCTP => H+ + PPi + dCMP  (cytosol)
   Genes: PCC7424_0531

11. dCMP aminohydrolase, EC 3.5.4.12
   H2O + H+ + dCMP => NH3 + dUMP  (cytosol)
   Genes: PCC7424_0712

12. ATP:dTMP phosphotransferase, EC 2.7.4.4
   ATP + dUMP <=> ADP + dUDP  (cytosol)
   Genes: PCC7424_0725

13. ATP:nucleoside-diphosphate phosphatransferase, EC 2.7.4.6
   ATP + dUDP <=> ADP + dUTP  (cytosol)
   Genes: PCC7424_2870

14. dUTP nucleotidohydrolase, EC 3.6.1.23
   H2O + dUTP => H+ + PPi + dUMP  (cytosol)
   Genes: PCC7424_0730 or PCC7424_0531

15. 5,10-Methylenetetrahydrofolate:dUMP C-methyltransferase, EC 2.1.1.45
   5-10-Methylenetetrahydrofolate + dUMP => Dihydrofolate + dTMP  (cytosol)
   Genes: PCC7424_0726

16. 5'-nucleotidase (dTMP), EC 3.1.3.5
   H2O + dTMP => H+ + Phosphate + Thymidine  (cytosol)
   Genes: PCC7424_3593

17. ATP:dTMP phosphotransferase, EC 2.7.4.9
   ATP + dTMP <=> ADP + dTDP  (cytosol)
   Genes: PCC7424_0725

18. ATP:nucleoside-diphosphate phosphatransferase, EC 2.7.4.6
   ATP + dTDP <=> ADP + TTP  (cytosol)
   Genes: PCC7424_2870

19. 5'-nucleotidase (dUMP), EC 3.1.3.5
   H2O + dUMP => H+ + Phosphate + Deoxyuridine  (cytosol)
   Genes: PCC7424_3593

20. 5'-nucleotidase (dCMP), EC 3.1.3.5
   H2O + dCMP => H+ + Phosphate + Deoxycytidine  (cytosol)
   Genes: PCC7424_3593

21. Deoxycytidine aminohydrolase, EC 3.5.4.5
   H2O + H+ + Deoxycytidine => NH3 + Deoxyuridine  (cytosol)
   Genes: PCC7424_2761

22. TRDR, EC 1.8.1.9
   H+ + NADPH + trdox => NADP + trdrd  (cytosol)
   Genes: PCC7424_3812

23. 2'-Deoxyuridine 5'-diphosphate:oxidized-thioredoxin, EC 1.17.4.1
   UDP + trdrd => H2O + trdox + dUDP  (cytosol)
   Genes: PCC7424_5337 and PCC7424_5334

24. UTP:ammonia ligase(ADP-forming), EC 6.3.4.2
   H2O + ATP + L-Glutamine + UTP => L-Glutamate + 2 H+ + ADP + Phosphate + CTP  (cytosol)
   Genes: PCC7424_2034

25. Uridine triphosphate pyrophosphohydrolase, EC 3.6.1.19
   H2O + UTP => H+ + PPi + UMP  (cytosol)
   Genes: PCC7424_0531

26. ATP:nucleoside-phosphate phosphotransferase, EC 2.7.4.14, 2.7.4.22
   ATP + UMP <=> ADP + UDP  (cytosol)
   Genes: PCC7424_2697 or PCC7424_5340

27. 5'-nucleotidase (UMP), EC 3.1.3.5
   H2O + UMP => H+ + Phosphate + Uridine  (cytosol)
   Genes: PCC7424_3593

28. Uridine:orthophosphate ribosyltransferase, EC 2.4.2.3
   H+ + Phosphate + Uridine <=> Uracil + Ribose 1-phosphate  (cytosol)
   Genes: PCC7424_1216

29. UMP:pyrophosphate phosphoribosyltransferase, EC 2.4.2.9
   PRPP + Uracil => PPi + UMP  (cytosol)
   Genes: (PCC7424_0591) or (PCC7424_3958)

30. Uracil hydro-lyase (adding D-ribose 5-phosphate), EC 4.2.1.70
   ribose-5-phosphate + Uracil => H2O + Pseudouridine 5'-phosphate  (cytosol)
   Genes: PCC7424_5113 or PCC7424_1515

31. 5'-nucleotidase (CMP), EC 3.1.3.5
   H2O + CMP => H+ + Phosphate + Cytidine  (cytosol)
   Genes: PCC7424_3593

32. Cytidine aminohydrolase, EC 3.5.4.5
   H2O + H+ + Cytidine => NH3 + Uridine  (cytosol)
   Genes: PCC7424_2761

33. Carbon-dioxide:L-glutamine amido-ligase (ADP-forming,, EC 6.3.5.5
   H2O + 2 ATP + L-Glutamine + H2CO3 => L-Glutamate + H+ + 2 ADP + Phosphate + Carbamoylphosphate  (cytosol)
   Genes: PCC7424_5230 and PCC7424_3196

34. Carbamoyl-phosphate:L-aspartate carbamoyltransferase, EC 2.1.3.2
   L-Aspartate + Carbamoylphosphate => H+ + Phosphate + N-Carbamoyl-L-aspartate  (cytosol)
   Genes: PCC7424_2742

35. (S)-Dihydroorotate amidohydrolase, EC 3.5.2.3
   H2O + S-Dihydroorotate <=> H+ + N-Carbamoyl-L-aspartate  (cytosol)
   Genes: PCC7424_1214 or PCC7424_4692

36. Orotidine-5'-phosphate carboxy-lyase, EC 4.1.1.23
   H+ + Orotidylic acid => CO2 + UMP  (cytosol)
   Genes: PCC7424_4051 or PCC7424_1671

37. 5-Methylcytosine aminohydrolase, EC 3.5.4.1
   H2O + H+ + 5-Methylcytosine <=> NH3 + Thymine  (cytosol)
   Genes: PCC7424_1123 or PCC7424_0235

38. (S)-Dihydroorotate:oxygen oxidoreductase, EC 1.3.3.1
   O2 + S-Dihydroorotate => H2O2 + Orotate  (cytosol)
   Genes: PCC7424_1262 or PCC7424_2362

39. Orotidine-5'-phosphate:pyrophosphate phosphoribosyltransferase, EC 2.4.2.10
   PPi + Orotidylic acid <=> PRPP + Orotate  (cytosol)
   Genes: PCC7424_1671 or PCC7424_1121

40. Cytidine-5'-monophosphate phosphoribo(deoxyribo)hydrolase, EC 3.2.2.10
   H2O + CMP <=> Cytosine + ribose-5-phosphate  (cytosol)
   Genes: PCC7424_0197

41. Cytosine aminohydrolase, EC 3.5.4.1
   H2O + H+ + Cytosine => NH3 + Uracil  (cytosol)
   Genes: PCC7424_0235 or PCC7424_1123

Genes: PCC7424_3812, PCC7424_2870, PCC7424_2697, PCC7424_5340, PCC7424_3593, PCC7424_0358, PCC7424_2034, PCC7424_5230, PCC7424_3196, PCC7424_0531, PCC7424_4051, PCC7424_1671, PCC7424_0591, PCC7424_3958, PCC7424_0235, PCC7424_1123, PCC7424_5113, PCC7424_1515, PCC7424_2742, PCC7424_0712, PCC7424_1262, PCC7424_2362, PCC7424_1121, PCC7424_1214, PCC7424_4692, PCC7424_0725, PCC7424_0730, PCC7424_0726, PCC7424_5337, PCC7424_5334, PCC7424_0197, PCC7424_1216, PCC7424_2761